Pathway figure: B2-Adrenoceptor Involved in Smoking-Induced Airway Mucus Hypersecretion through Beta-Arrestin-Dependent Signaling
Paper: β2-Adrenoceptor Involved in Smoking-Induced Airway Mucus Hypersecretion through β-Arrestin-Dependent Signaling. Yujiao Zhou, et al. PLoS One. 2014;9(6):e97788. PMC4048185, F9
Text mining of the figure suggests these Homo sapiens genes: PRKACA, PRKAR1A, MAPK12, PRKACG, MAPK1, MAPK8, MAPK11, PRKAR2B, PRKACB, PRKAR1B, MUC5AC, PRKAR2A, MAPK3, MAPK13, SLC2A1, MAPK14, MAPK9, MAPK10, ADRB2

Caption: Wtih CSE stimulation, β2-AR is activated, which increases cAMP and recruits many β-arrestins. Increased cAMP binds and activates PKA but does not stimulate MUC5AC transcription and production. β-arrestin2 phosphorylates ERK1/2 and p38MAPK, the key players, which activate transcription factors to stimulate MUC5AC transcription and production. β-AR antagonists, kinase inhibitors and molecular biological methods of interfering with signaling molecules are also shown.
